bremazocine
Rattus norvegicus, Comparative Toxicogenomics Database, MeSH C027248

Effects on cell and tissue processes:
- bremazocine results in increased positive regulation of urine volume, in Urine (PMID 8968362)
